Caption: After agonist binding, GPCRs can be directed into distinct plasma membrane microdomains such as lipid rafts (Ai) or, after activation and subsequent desensitization (Aii), several GPCRs are known to undergo endocytosis via clathrin dependent or independent mechanisms (B). CCPs allow accumulation of GPCR/arrestin complexes that can activate arrestin-mediated mitogenic signaling (C). After internalization, GPCRs will accumulate in endosomal compartments where they can continue or reactivate heterotrimeric G protein signaling from the endosomal membrane, in addition to scaffolding arrestin to activate G protein-independent signal responses (D and E). Some GPCRs are differentially sorted to a distinct endosomal population termed pre-EEs or VEEs (D), via recruitment and binding of the PDZ protein GIPC at the CCP. The VEE sorts receptors to the regulated, sequence-directed plasma membrane recycling pathway and targeting of GPCRs to this compartment generates a sustained MAPK signaling response, although it is unknown whether other pathways, including G protein signaling, are activated in this compartment. Other GPCRs are directly routed to the EE, where they are differentially sorted between recycling and degradative/lysosomal pathways, leading to heterotrimeric G protein plasma membrane signal resensitization or signal termination, respectively. Reinsertion in to the plasma membrane of GPCRs targeted to the recycling pathway (F) exhibits distinct spatiotemporal patterns of insertion, either transient or persistent (see text), although its role in spatial control of signaling in addition to resensitization is unknown. G-GTP, GTP-bound form of the G protein; MVB, multivesicular body.
Paper: Minireview: Spatial Programming of G Protein-Coupled Receptor Activity: Decoding Signaling in Health and Disease. Camilla West, et al. Mol Endocrinol. 2015 Aug;29(8):1095-1106. PMC5414706, F1
Pathway figure: Cellular model for spatial control of GPCR signaling across the plasma membrane and endomembrane system
